# SCN3B
Organism: Homo sapiens

Complexes listed under this subunit:
1. SCN3B x3 [PDB; PDB:4l1d]
2. SCN7A, SCN3B [PDB; PDB:7tj9, PDB:7tj8]
3. Nav1.9 voltage-gated sodium channel complex, SCN3B-SCN4B variant: SCN4B, SCN3B, SCN11A [ComplexPortal; PMID 22473783, 14755292, 22992729]
4. Nav1.8 voltage-gated sodium channel complex, SCN2B-SCN3B variant: SCN2B, SCN3B, SCN10A [ComplexPortal; PMID 22473783, 14755292, 22992729]
5. Nav1.9 voltage-gated sodium channel complex, SCN2B-SCN3B variant: SCN2B, SCN3B, SCN11A [ComplexPortal; PMID 22473783, 14755292, 22992729]
6. Nav1.8 voltage-gated sodium channel complex, SCN3B-SCN4B variant: SCN4B, SCN3B, SCN10A [ComplexPortal; PMID 22473783, 14755292, 22992729]
7. Nav1.1 voltage-gated sodium channel complex, SCN2B-SCN3B variant: SCN2B, SCN1A, SCN3B [ComplexPortal; PMID 22473783, 18688235, 14755292, 22992729]
8. Nav1.3 voltage-gated sodium channel complex, SCN3B-SCN4B variant: SCN4B, SCN3A, SCN3B [ComplexPortal; PMID 22473783, 18688235, 14755292, 22992729]
9. Nav1.2 voltage-gated sodium channel complex, SCN3B-SCN4B variant: SCN4B, SCN2A, SCN3B [ComplexPortal; PMID 22473783, 18688235, 14755292, 22992729]
10. Nav1.2 voltage-gated sodium channel complex, SCN2B-SCN3B variant: SCN2B, SCN2A, SCN3B [ComplexPortal; PMID 22473783, 18688235, 14755292, 22992729]
11. Nav1.3 voltage-gated sodium channel complex, SCN2B-SCN3B variant: SCN2B, SCN3A, SCN3B [ComplexPortal; PMID 22473783, 18688235, 14755292, 22992729]
12. Nax cation channel complex, SCN3B-SCN4B variant: SCN7A, SCN4B, SCN3B [ComplexPortal; PMID 22473783, 14755292, 35301303, 22992729; PDB:7TJ9, PDB:7TJ8]
13. Nax cation channel complex, SCN2B-SCN3B variant: SCN2B, SCN7A, SCN3B [ComplexPortal; PMID 22473783, 14755292, 35301303, 22992729; PDB:7TJ9, PDB:7TJ8]
14. Nav1.4 voltage-gated sodium channel complex, SCN2B-SCN3B variant: SCN2B, SCN4A, SCN3B [ComplexPortal; PMID 18688235, 22992729, 22473783, 14755292, 30190309]
15. Nav1.5 voltage-gated sodium channel complex, SCN2B-SCN3B variant: SCN2B, SCN5A, SCN3B [ComplexPortal; PMID 22992729, 22473783, 14755292, 30190309, 20398673]
16. Nav1.7 voltage-gated sodium channel complex, SCN2B-SCN3B variant: SCN2B, SCN9A, SCN3B [ComplexPortal; PMID 18688235, 22992729, 37270609, 22473783, 14755292]
17. Nav1.7 voltage-gated sodium channel complex, SCN3B-SCN4B variant: SCN9A, SCN4B, SCN3B [ComplexPortal; PMID 18688235, 22992729, 37270609, 22473783, 14755292]
18. Nav1.4 voltage-gated sodium channel complex, SCN3B-SCN4B variant: SCN4A, SCN4B, SCN3B [ComplexPortal; PMID 18688235, 22992729, 22473783, 14755292, 30190309]
19. Nav1.6 voltage-gated sodium channel complex, SCN2B-SCN3B variant: SCN2B, SCN3B, SCN8A [ComplexPortal; PMID 18688235, 36823201, 22992729, 22473783, 14755292]
20. Nav1.6 voltage-gated sodium channel complex, SCN3B-SCN4B variant: SCN4B, SCN3B, SCN8A [ComplexPortal; PMID 18688235, 36823201, 22992729, 22473783, 14755292]
21. Nav1.5 voltage-gated sodium channel complex, SCN3B-SCN4B variant: SCN5A, SCN4B, SCN3B [ComplexPortal; PMID 22992729, 22473783, 14755292, 30190309, 20398673]
22. Nav1.1 voltage-gated sodium channel complex, SCN3B-SCN4B variant: SCN1A, SCN4B, SCN3B [ComplexPortal; PMID 18688235, 22992729, 33712547, 22473783, 14755292; PDB:7DTD]